Pathway figure: Gene expression and metabolite levels in the distal network pathways related to Met- and Trp-derived GS biosynthesis
Paper: The Transcript and Metabolite Networks Affected by the Two Clades of Arabidopsis Glucosinolate Biosynthesis Regulators. Sergey Malitsky, et al. Plant Physiol. 2008 Dec;148(4):2021-2049. PMC2593676, F6
Text mining of the figure suggests these Homo sapiens genes: GSS, CBL, HLA-DRB1

Caption: Gene expression and metabolite levels in the distal network pathways related to Met- and Trp-derived GS biosynthesis. Each metabolic pathway is indicated by a different color: Trp and Phe biosynthesis and metabolism in blue, Met biosynthesis and metabolism in pink, TCA cycle in blue, sulfur assimilation and metabolism in yellow, and folate metabolism in green. The mRNA expression analysis was done with joined values obtained in overexpression plants of each clade, while metabolite analysis was done separately for each line (see “Materials and Methods”). All known enzymatic reactions are marked with black arrows, while the predicted or multiple reactions are marked with dotted arrows. Colored squares and circles represent statistically significant changes in gene expression of plants overexpressing the MYB28-like and ATR1-like clade genes, respectively. Putatively identified compounds are marked with squares, and the colored numbers represent statistically significant changes in the corresponding overexpression lines. Detailed information regarding each gene can be found in Supplemental Table S4, and metabolite profiles of the distal network metabolites can be found in (and partially in Supplemental Fig. S2).
